Phencyclidine
Periplaneta americana, Comparative Toxicogenomics Database, MeSH D010622

Effects on cell and tissue processes:
- Phencyclidine results in increased negative regulation of acetylcholine-gated cation channel activity, in Ganglia, Invertebrate, Neurons, Cells, Cultured (PMID 27514662)
